Organism: Pseudomonas aeruginosa PAO1
Location: Cytoplasmic Membrane
General function: CAAX-box protein maturation
Specific function: metallopeptidase activity

## Gene Ontology
Component: membrane
Function: metallopeptidase activity
Process: CAAX-box protein maturation

Protein: hypothetical protein (PA2884)